EC 2.5.1.62: chlorophyll synthase

Reaction catalysed:
- phytyl diphosphate + chlorophyllide a + H(+) = chlorophyll a + diphosphate
Comments:
- The enzyme is modified by binding of the first substrate, phytyl diphosphate, before reaction of the modified enzyme with the second substrate, chlorophyllide a, can occur.
- The reaction also occurs when phytyl diphosphate is replaced by geranylgeranyl diphosphate.
Class: Transferases (EC 2.-.-.-) > Transferring alkyl or aryl groups, other than methyl groups (EC 2.5.-.-) > Transferring alkyl or aryl groups, other than methyl groups (EC 2.5.1.-)
Rhea reactions: phytyl diphosphate + chlorophyllide a + H(+) = chlorophyll a + diphosphate (RHEA:17317)
Cofactors recorded on its proteins: Mg(2+) (1), Zn(2+) (1), Mn(2+) (1)
Pathways recorded on its proteins:
- Porphyrin-containing compound metabolism; chlorophyll biosynthesis (2)

Swiss-Prot proteins (4 in 4 organisms):
- Arabidopsis thaliana (Mouse-ear cress): CHLG (Q38833)
- Avena sativa (Oat): CHLG (Q9M3W5)
- Oryza sativa subsp. japonica (Rice): CHLG (Q5W6H5)
- Synechocystis sp. (strain ATCC 27184 / PCC 6803 / Kazusa): chlG (Q55145)
